Protein: GSK3B (glycogen synthase kinase 3 beta)
Organism: Homo sapiens
Source: PhosphoSitePlus regulatory sites
Protein type: EC 2.7.11.1; EC 2.7.11.26; KINASE; Kinase, protein; Protein kinase, CMGC; Protein kinase, Ser/Thr (non-receptor)
UniProt: P49841

Modified sites with a known effect (14):
- S9 phosphorylation: SGRPRTTsFAESCKP | function: protein degradation; protein stabilization; molecular association, regulation; enzymatic activity, inhibited; activity, inhibited; phosphorylation; ubiquitination; intracellular localization; enzymatic activity, altered | process: cell cycle regulation; carcinogenesis, induced; apoptosis, altered; cell motility, induced; apoptosis, induced; signaling pathway regulation; cell growth, induced; cell motility, altered; transcription, inhibited; cell growth, altered; carcinogenesis, inhibited; cell growth, inhibited; transcription, induced; transcription, altered; autophagy, induced; cell differentiation, induced; apoptosis, inhibited; cytoskeletal reorganization; cell adhesion, altered | protein binding: CTNNB1 (disrupted); GLI1 (disrupted); CRMP-2 (disrupted) | PMID 11035810; 11389054; 11520785; 11579131; 11877389; 11956225; 12167628; 12522140; 12900420; 12917346; 15033922; 15878878; 15950778; 16039586; 16115820; 16155008; 16397900; 16484495; 18451303; 18757413; 18794113; 19148492; 19179806; 20352103; 20637111; 21308747; 21422248; 21530327; 21868755; 21893193; 21996745; 22385658; 24291646; 24482137; 24580743; 24581171; 24879152; 30154149; 32382110; 32493816; 32581790; 32732916; 32899202; 32944401; 33184107; 33275593; 33388549; 33661942; 33829789; 33890983; 33967735; 34101073; 34237099; 34287648; 34326276; 34433641; 34484860; 34639123; 34966427; 34975828; 35090098; 35090553; 35347072; 35347116; 35564180; 35565964; 35698879; 35739087; 35853487; 35884549; 35986274; 36520954; 36575468; 36635496; 36648507; 36869126; 37158967; 37400529; 37495110; 37500620; 37845392; 37852321; 38097734; 38442201; 7980435
- K15 acetylation: TSFAESCkPVQQPSA | function: protein stabilization; enzymatic activity, induced | process: cytoskeletal reorganization | note: overexpressing tau increases GSK-3b acetylation with inhibited ubiquitination and proteolysis, causes memory impairment and synaptic dysfunction, exacerbates tau hyperphosphorylation ; regulation of meiotic assembly of meiotic apparatus in mouse oocytes, mutant  K15R alleviates the meiotic defects in oocytes from diabetic mice | PMID 33107080; 35339896
- S21 phosphorylation: CKPVQQPsAFGSMKV | process: carcinogenesis, inhibited; apoptosis, induced | PMID 33755959
- T43 phosphorylation: KVTTVVAtPGQGPDR | function: enzymatic activity, induced | PMID 18451303
- Y56 phosphorylation: DRPQEVSyTDTKVIG | domain Pkinase | function: activity, induced; ubiquitination | process: carcinogenesis, inhibited; cell growth, inhibited; transcription, inhibited | note: decreases transcription of PDL1; inhibits TRAF6-mediated GSK3B ubiquitination | PMID 30711629
- K86 ubiquitylation: GELVAIKkVLQDKRF | domain Pkinase | function: activity, inhibited | PMID 30711629
- S147 phosphorylation: YRVARHYsRAKQTLP | domain Pkinase | function: enzymatic activity, induced | PMID 26711256
- K183 ubiquitylation: GICHRDIkPQNLLLD | domain Pkinase | function: protein degradation | note: negatively regulates anti-inflammatory cytokine production | PMID 28298444
- K197 ubiquitylation: DPDTAVLkLCDFGSA | domain Pkinase | function: activity, inhibited | PMID 30711629
- K205 acetylation: LCDFGSAkQLVRGEP | domain Pkinase | function: intracellular localization; phosphorylation | process: carcinogenesis, induced; cell growth, induced; apoptosis, inhibited; transcription, inhibited; signaling pathway regulation | note: induces phosphorylation of itself, inhibits transcription and localization of Bax, regulates Bax signaling | PMID 25915842
- Y216 phosphorylation: RGEPNVSyICSRYYR | domain Pkinase | function: protein stabilization; molecular association, regulation; intracellular localization; protein conformation; phosphorylation; enzymatic activity, induced | process: apoptosis, altered; carcinogenesis, inhibited; apoptosis, induced; cell motility, inhibited; transcription, induced; signaling pathway regulation; transcription, altered; cell growth, altered | protein binding: TCF4 (induced); axin 1 (disrupted) | note: regulates localization and degradation of Snail | PMID 10995469; 12522140; 12900420; 14561750; 15020233; 17188038; 17318191; 18701488; 18949077; 19111579; 19244133; 21105670; 26755559; 33388549; 33829789; 33890983; 34966427; 35339896; 38442201
- K292 sumoylation: NPNYTEFkFPQIKAH | domain Pkinase | function: protein stabilization; intracellular localization; phosphorylation; enzymatic activity, induced | process: apoptosis, induced | note: nuclear localization, SUMOylation of GSK3B  is required for s Y216 phosphorylation, and its kinase activity | PMID 18949077
- S389 phosphorylation: ARIQAAAsTPTNATA | function: intracellular localization; phosphorylation | process: signaling pathway regulation | note: p38MAPK/GSK-3beta/beta-catenin signaling pathway; inhibits mTOR complex 1 signaling, primes phosphorylation at S9 and inhibits phosphorylation of p70S6K, enhances cardiomyocyte survival and protects from cardiomyocyte hypertrophy; B-catenin nuclear accumulation | PMID 22039048; 34948382
- T390 phosphorylation: RIQAAAStPTNATAA | function: enzymatic activity, inhibited; enzymatic activity, induced | process: signaling pathway regulation | note: epithelial to mesenchymal transition (EMT) | PMID 18451303; 21303975; 38041178
